Category: Oropharyngeal Carcinoma
Organism: Homo sapiens
Source: DisGeNet, disease

Members (4):
- HLA-DQA1, HLA-DQB1, HLA-DRB1, NDRG1